C1x-C4a:N1y+*-*+O4a:C1x-C1b; C1x-C4a:N1y+*-*+O4a:C1x-C1b
KEGG reaction class RC02298 (atom-type changes at the reaction centre, the different atoms and the matched atoms)

## Substrate-product pairs
* Glutaral / Irinotecan

## Reactions
* Irinotecan + 2 [Reduced NADPH---hemoprotein reductase] + 2 Oxygen <=> NPC + Glutaral + 2 [Oxidized NADPH---hemoprotein reductase] + 2 H2O (R08257)

## Orthologs
* cytochrome P450 family 3 subfamily A4 [EC:1.14.13.32 1.14.14.55 1.14.14.56 1.14.14.57 1.14.14.73 1.14.14.-] (K17689)
